NO3 transport in Acinetobacter baumannii AYE
Subsystem of Curated model of A. baumannii AYE (BioModels MODEL2406250007), a genome-scale metabolic model of Acinetobacter baumannii AYE. It holds 1 reaction and 4 genes.

1. Nitrate transport, extracellular (NO3t)
   Nitrate [extracellular space] -> Nitrate [cytosol]
   Genes: ABAYE_RS06195 or ABAYE_RS08945 or ABAYE_RS09150 or ABAYE_RS09235

Genes: ABAYE_RS06195, ABAYE_RS08945, ABAYE_RS09150, ABAYE_RS09235